One subsystem of Dikicioglu2018 - Genome-scale metabolic model of Saccharomyces cerevisiae including comprehensive iron metabolism network (BioModels MODEL1709260000), a genome-scale metabolic model of Saccharomyces cerevisiae S288C: 9 reactions and 8 genes.
The model assigns no subsystems; reactions are grouped by the KEGG pathway of their KEGG reaction, so a group may be only a fragment of its pathway.

reaction | equation | compartment | EC | gene rule | PMID
ATP phosphoribosyltransferase | ATP + PRPP => 5-phosphoribosyl-ATP + diphosphate | cytoplasm | - | HIS1 [YER055C] | -
phosphoribosyl-ATP pyrophosphatase | 5-phosphoribosyl-ATP + H2O => 1-(5-phosphoribosyl)-5'-AMP + diphosphate + H+ | cytoplasm | - | HIS4 [YCL030C] | -
phosphoribosyl-AMP cyclohydrolase | 1-(5-phosphoribosyl)-5'-AMP + H2O => 1-(5-phospho-D-ribosyl)-5-[(5-phospho-D-ribosylamino)methylideneamino]imidazole-4-carboxamide | cytoplasm | - | HIS4 [YCL030C] | 7049842
1-(5-phosphoribosyl)-5-[(5-phosphoribosylamino)methylideneamino)imidazole-4-carboxamide isomerase | 1-(5-phospho-D-ribosyl)-5-[(5-phospho-D-ribosylamino)methylideneamino]imidazole-4-carboxamide => 5-[(5-phospho-1-deoxy-D-ribulos-1-ylamino)methylideneamino]-1-(5-phospho-D-ribosyl)imidazole-4-carboxamide | cytoplasm | - | HIS6 [YIL020C] | -
Imidazole-glycerol-3-phosphate synthase | 5-[(5-phospho-1-deoxy-D-ribulos-1-ylamino)methylideneamino]-1-(5-phospho-D-ribosyl)imidazole-4-carboxamide + L-glutamine => AICAR + D-erythro-1-(imidazol-4-yl)glycerol 3-phosphate + H+ + L-glutamate | cytoplasm | - | HIS7 [YBR248C] | -
imidazoleglycerol-phosphate dehydratase | D-erythro-1-(imidazol-4-yl)glycerol 3-phosphate => 3-(imidazol-4-yl)-2-oxopropyl dihydrogen phosphate + H2O | cytoplasm | - | HIS3 [YOR202W] | -
histidinol-phosphate transaminase | 3-(imidazol-4-yl)-2-oxopropyl dihydrogen phosphate + L-glutamate => 2-oxoglutarate + L-histidinol phosphate | cytoplasm | - | HIS5 [YIL116W] | -
histidinol-phosphatase | H2O + L-histidinol phosphate => L-histidinol + phosphate | cytoplasm | - | HIS2 [YFR025C] | -
hnRNP arginine N-methyltransferase | L-histidine + S-adenosyl-L-methionine => H+ + N(pros)-methyl-L-histidine + S-adenosyl-L-homocysteine | cytoplasm | - | HMT1 [YBR034C] | 8647869

Genes: HIS6, HIS1, HIS2, HIS5, HMT1, HIS7, HIS3, HIS4

Subsystem: Histidine metabolism